MNXR164557: reaction in the MetaNetX namespace

Reaction: a 5'-hydroxy-guanosine-3'-[pre-mRNA] + a [pre-mRNA]-3'-adenosine-2',3'-cyclophosphate = a [pre-mRNA] containing guanosine-adenosine pair
Not balanced or not checked.
Compounds:
- a 5'-hydroxy-guanosine-3'-[pre-mRNA] (MNXM743769; metacycM:5prime-Hydroxy-Guanosine-3prime-Pre-mRNA), C10H12N5O8P*, charge -1, SMILES [*]OP(=O)([O-])O[C@H]1[C@@H](O)[C@H](N2C=NC3=C2N=C(N)NC3=O)O[C@@H]1CO
- a [pre-mRNA]-3'-adenosine-2',3'-cyclophosphate (MNXM744003; metacycM:Pre-mRNA-3-Adenosine-23-Cyclophosphate), C10H10N5O9P2*, charge -2, SMILES [*]OP(=O)([O-])OC[C@H]1O[C@@H](N2C=NC3=C(N)N=CN=C32)[C@@H]2OP(=O)([O-])O[C@@H]21
- a [pre-mRNA] containing guanosine-adenosine pair (MNXM744005; metacycM:Pre-mRNA-Containing-GA), C20H22N10O17P3*2, charge -3, SMILES [*]OP(=O)([O-])OC[C@H]1O[C@@H](N2C=NC3=C2N=C(N)NC3=O)[C@H](O)[C@@H]1OP(=O)([O-])OC[C@H]1O[C@@H](N2C=NC3=C2N=CN=C3N)[C@H](O)[C@@H]1OP(=O)([O-])O[*]

The same reaction in each source database:
- MetaCyc RXN-20032: a [28S-rRNA] containing guanosine-adenosine pair => a [28S-rRNA]-3'-adenosine-2',3'-cyclophosphate + a 5'-hydroxy-guanosine-3'-[28S-rRNA]
- MetaCyc RXN-20034: a [pre-mRNA] containing guanosine-adenosine pair => a [pre-mRNA]-3'-adenosine-2',3'-cyclophosphate + a 5'-hydroxy-guanosine-3'-[pre-mRNA]
